Pathway figure: Synthetic pathway for enantiopure (R)-b or (S)-b
Paper: PMC6385101
